Organism: Homo sapiens

Receptors in cell-cell communication lists:
CCR3 (C-C chemokine receptor type 3): listed by Kirouac 2010

Ligand: CCL24 (MPIF-2 / Eotaxin-2 / Ck-beta-6)